EC 1.14.99.62: cyclooctatin synthase

Reaction catalysed:
- cyclooctat-9-ene-5,7-diol + AH2 + O2 = cyclooctatin + A + H2O
Comments:
- Isolated from the bacterium Streptomyces melanosporofaciens M1614-43f2.
Class: Oxidoreductases (EC 1.-.-.-) > Acting on paired donors, with incorporation or reduction of molecular oxygen. The oxygen incorporated need not be derived from O2 (EC 1.14.-.-) > Miscellaneous (EC 1.14.99.-)
Rhea reactions: cyclooctat-9-ene-5,7-diol + AH2 + O2 = cyclooctatin + A + H2O (RHEA:56824)
Cofactors recorded on its proteins: heme (1)

Swiss-Prot proteins (1 in 1 organisms):
- Streptomyces melanosporofaciens: cotB4 (C9K1X7)
